Left side:
- (2S)-hesperetin [hesperetin]: CHEBI:28230; formula C16H14O6, charge 0; SMILES COc1ccc([C@@H]2CC(=O)c3c(O)cc(O)cc3O2)cc1O
- ATP [ATP(4−)]: CHEBI:30616; formula C10H12N5O13P3, charge -4; SMILES Nc1ncnc2c1ncn2[C@@H]1O[C@H](COP(=O)([O-])OP(=O)([O-])OP(=O)([O-])[O-])[C@@H](O)[C@H]1O
- H2O [water]: CHEBI:15377; formula H2O, charge 0; SMILES O
Right side:
- hesperetin 3'-O-phosphate [hesperetin 3'-O-phosphate(2-)]: CHEBI:747517; formula C16H13O9P, charge -2
- AMP [adenosine 5'-monophosphate(2−)]: CHEBI:456215; formula C10H12N5O7P, charge -2; SMILES Nc1ncnc2c1ncn2[C@@H]1O[C@H](COP(=O)([O-])[O-])[C@@H](O)[C@H]1O
- phosphate [hydrogenphosphate]: CHEBI:43474; formula HO4P, charge -2; SMILES O=P([O-])([O-])O
- 2 x H(+) [hydron]: CHEBI:15378; formula H, charge 1; SMILES [H+]
Status: approved, chemically balanced.

Literature: PMID:36084586

These participants make up RHEA:87951: (2S)-hesperetin + ATP + H2O = hesperetin 3'-O-phosphate + AMP + phosphate + 2 H(+)
Cross-references: MetaCyc RXN-25721
Comment: Published in: Hsu, C., Tsai, H.Y., Chen, S.D., Chang, C.F. and Su, N.W. Molecular insights into a promiscuous dikinase catalyzing monophosphorylation of structurally diverse natural polyphenols. ACS Catalysis 15 (2025) 13179–13191. DOI:10.1021/acscatal.5c03147
